# ath-miR156a-5p

Organism: Arabidopsis thaliana
Source: miRTarBase

Repressed targets (2):
- SPL3, squamosa promoter binding protein-like 3: GFP reporter assay (Functional MTI), PMID 17217458
- SPL15, squamosa promoter binding protein-like 15: qRT-PCR (Functional MTI (Weak)), PMID 22989211; Luciferase reporter assay, qRT-PCR, Western blot (Functional MTI), PMID 26841873
